Increased Homocysteine level
Key event 1661, AOP-Wiki

Level of organisation: Cellular
Upstream events: Inhibition of cystathionine beta-synthase
Downstream events: Increased, Plasma HCY level

Part of:
- Inhibition of Cystathionine Beta synthase leading to impaired the early development of anterior-posterior axis (AOP 301, as key event)